Small RNA: gadY
Species: Escherichia coli K-12 MG1655
Database: sRNATarBase 3
Regulator gene: ncRNA

Activated targets (1):
- gadX, DNA-binding transcriptional dual regulator GadX: mRNA target
